Type: peptide

Targets:
BB2 receptor [Grpr] (antagonist; pKi 8.0; rat; PMID 10353842)
BB2 receptor [GRPR] (antagonist; pIC50 8.4-9.1; human; PMID 19463875)
BB2 receptor [GRPR] (antagonist; pKi 5.0; human; PMID 10454496)

Ligand: [D-Phe6]bombesin(6-13)methyl ester